A biosynthetic gene cluster
Organism: Streptomyces atratus (NCBI taxon 1893)
Biosynthetic class: NRPS, Type I
Locus: MK370905.1, positions 1-69292
Annotation: completeness unknown, quality questionable.

Genes, in cluster order
- QBG38760.1 (516 aa, + strand): histidine ammonia-lyase
- QBG38761.1 (134 aa, + strand): IS481 family transposase
- QBG38762.1 (304 aa, + strand): Atr1
- QBG38763.1 (325 aa, + strand): Atr2
- QBG38764.1 (296 aa, + strand): Atr3. predicted role: biosynthetic, additional; domain order PKS_AT
- QBG38765.1 (255 aa, + strand): Atr4. predicted role: biosynthetic, additional; domain order Thioesterase
- QBG38766.1 (84 aa, + strand): Atr5. predicted role: biosynthetic, additional; domain order PP-binding
- QBG38767.1 (420 aa, + strand): Atr6. predicted role: biosynthetic, additional; domain order PKS_KS(Iterative-KS)
- QBG38768.1 (381 aa, + strand): Atr7. predicted role: biosynthetic; domain order PKS_KS(Iterative-KS)
- QBG38769.1 (317 aa, + strand): Atr8. predicted role: biosynthetic, additional; domains t2fas
- QBG38770.1 (283 aa, + strand): Atr9. predicted role: biosynthetic, additional; domains Abhydrolase_6, PF00561
- QBG38771.1 (323 aa, + strand): Atr10
- QBG38772.1 (366 aa, + strand): Atr11. predicted role: biosynthetic, additional; domains t2fas, ketoacyl-synt
- QBG38773.1 (79 aa, + strand): Atr12. predicted role: biosynthetic, additional; domain order PP-binding
- QBG38774.1 (152 aa, + strand): Atr13
- QBG38775.1 (159 aa, + strand): Atr14. predicted role: biosynthetic, additional
- QBG38776.1 (248 aa, + strand): Atr15. predicted role: biosynthetic, additional; domain order PKS_KR
- QBG38777.1 (206 aa, + strand): Atr16
- QBG38778.1 (70 aa, + strand): Atr17. predicted role: biosynthetic, additional
- QBG38779.1 (162 aa, + strand): Atr18. predicted role: biosynthetic, additional; domain order Condensation_Starter
- QBG38780.1 (187 aa, - strand): Atr19
- QBG38781.1 (63 aa, - strand): Atr20. predicted role: biosynthetic, additional
- QBG38782.1 (3932 aa, - strand): Atr21. predicted role: biosynthetic; domain order NRPS-COM_Nterm - Cglyc - AMP-binding - PCP - Condensation_LCL - AMP-binding - PCP - Epimerization - TIGR01720 - Cglyc - AMP-binding - PCP - Thioesterase
- QBG38783.1 (3692 aa, - strand): Atr22. predicted role: biosynthetic; domain order NRPS-COM_Nterm - Cglyc - AMP-binding - PCP - Condensation_LCL - AMP-binding - PCP - Condensation_LCL - AMP-binding - PCP - Epimerization - TIGR01720 - NRPS-COM_Cterm
- QBG38784.1 (4855 aa, - strand): Atr23. predicted role: biosynthetic; domain order Condensation_Starter - AMP-binding - PCP - Condensation_LCL - AMP-binding - PCP - Condensation_LCL - AMP-binding - PCP - Condensation_LCL - AMP-binding - PCP - Epimerization - TIGR01720 - NRPS-COM_Cterm
- QBG38785.1 (79 aa, + strand): Atr24
- QBG38786.1 (323 aa, + strand): Atr25
- QBG38787.1 (108 aa, + strand): Atr26
- QBG38788.1 (423 aa, + strand): Atr27. predicted role: biosynthetic, additional; domains p450
- QBG38789.1 (154 aa, + strand): Atr28
- QBG38790.1 (318 aa, + strand): Atr29. predicted role: transport
- QBG38791.1 (262 aa, + strand): Atr30. predicted role: transport
- QBG38792.1 (341 aa, + strand): Atr31. predicted role: biosynthetic, additional
- QBG38793.1 (667 aa, + strand): Atr32. predicted role: regulatory
- QBG38794.1 (127 aa, - strand): Atr32
- QBG38795.1 (95 aa, - strand): hypothetical protein
- QBG38796.1 (122 aa, + strand): hypothetical protein
- QBG38797.1 (414 aa, + strand): ErfK/YbiS/YcfS/YnhG family protein

Assembly line
Modules named Unk have no recorded position, so they may be out of order or listed twice.
Module Unk01 on QBG38782.1 (NRPS type1): adenylation selecting glycine [Structure-based inference [PMID 30746943]]
Module Unk02 on QBG38782.1 (NRPS type1): adenylation selecting leucine [Structure-based inference [PMID 30746943]]
Module Unk03 on QBG38782.1 (NRPS type1): adenylation selecting tyrosine [Structure-based inference [PMID 30746943]]
Module Unk04 on QBG38783.1 (NRPS type1): adenylation selecting phenylalanine [Structure-based inference [PMID 30746943]]
Module Unk05 on QBG38783.1 (NRPS type1): adenylation selecting proline [Structure-based inference [PMID 30746943]]
Module Unk06 on QBG38783.1 (NRPS type1): adenylation selecting valine [Structure-based inference [PMID 30746943]]
Module Unk07 on QBG38784.1 (NRPS type1): adenylation selecting threonine [Structure-based inference; Sequence-based prediction]
Module Unk08 on QBG38784.1 (NRPS type1): adenylation selecting serine [Structure-based inference [PMID 30746943]]
Module Unk09 on QBG38784.1 (NRPS type1): adenylation selecting tryptophan [Structure-based inference [PMID 30746943]]
Module Unk10 on QBG38784.1 (NRPS type1): adenylation selecting asparagine [Structure-based inference [PMID 30746943]]

References: PMID 30746943

This cluster makes atratumycin (MIBiG BGC0001975).

Compounds
- atratumycin: bioactivity: antibacterial